# TAL1
Type: protein
Organism: Homo sapiens
Identifier: P17542
Protein name: T-cell acute lymphocytic leukemia protein 1

Targets:
1. TAL1 up-regulates the activity of Erythrocyte_differentiation (phenotype) (indirect). PMID 23319051, PMID 29713515
2. TAL1 up-regulates the activity of Megakaryocyte_differentiation (phenotype) (indirect). PMID 29713515
3. TAL1 destabilizes TSG101 by polyubiquitination. PMID 17229889
4. TAL1 increases the expression of ANGPT2 by transcriptional regulation (indirect). PMID 22792348
5. TAL1 increases the expression of ERG by transcriptional regulation (indirect). PMID 21536859
6. TAL1 increases the expression of FUBP1 by transcriptional regulation. PMID 30653565
7. TAL1 increases the expression of MEF2C by transcriptional regulation (indirect). PMID 21261500
8. TAL1 increases the expression of UBE2H by transcriptional regulation. PMID 20028976